RHEA:78307: 2-(trimethylamino)-vinylphosphonate + 2-oxoglutarate + O2 = methyldehydrofosmidomycin + formaldehyde + succinate + CO2

Left side:
- 2-(trimethylamino)-vinylphosphonate [2-(trimethylamino)-vinylphosphonate zwitterion]: CHEBI:228268; formula C5H12NO3P, charge 0; SMILES C[N+](C)(C)/C=C/P(=O)([O-])O
- 2-oxoglutarate [2-oxoglutarate(2−)]: CHEBI:16810; formula C5H4O5, charge -2; SMILES O=C([O-])CCC(=O)C(=O)[O-]
- O2 [dioxygen]: CHEBI:15379; formula O2, charge 0; SMILES O=O
Right side:
- methyldehydrofosmidomycin [methyldehydrofosmidomycin zwitterion]: CHEBI:228267; formula C4H10NO3P, charge 0; SMILES C[NH2+]C/C=C/P(=O)([O-])O
- formaldehyde: CHEBI:16842; formula CH2O, charge 0; SMILES C=O
- succinate [succinate(2−)]: CHEBI:30031; formula C4H4O4, charge -2; SMILES O=C([O-])CCC(=O)[O-]
- CO2 [carbon dioxide]: CHEBI:16526; formula CO2, charge 0; SMILES O=C=O
Reaction SMILES (left to right): C[N+](C)(C)/C=C/P(=O)([O-])O.O=C([O-])CCC(=O)C(=O)[O-].O=O>>C[NH2+]C/C=C/P(=O)([O-])O.[H]C([H])=O.O=C([O-])CCC(=O)[O-].O=C=O
Status: approved, chemically balanced.

Enzymes curated in Swiss-Prot (1 proteins, 1 organisms):
- Streptomyces lavendulae: dfmD, Methyldehydrofosmidomycin synthase (P0DY69; physiological direction left-to-right; experimental; PMID:35588368, PMID:40480968)

Literature: PMID:35588368, PMID:40480968
